Peroxiredoxin 6 in the repair of peroxidized cell membranes and cell signaling
Peroxiredoxin 6 in the repair of peroxidized cell membranes and cell signaling. Aron B. Fisher. Arch Biochem Biophys. ;617:68-83. PMC5810417, F9

These pathways are important for the generation of the major surface active component of the lung surfactant. Lysophosphatidylcholine (lysoPC) is produced by hydrolysis of the sn-2 acyl bond of phosphatidylcholine (PC) through the PLA2 activity of Prdx6. LysoPC can be further degraded by various enzymes; the choline phosphate moiety is conserved and used along with two palmitates for DPPC synthesis by the de novo pathway. sn-1Palmitoyl lysoPC also can be re-acylated with a palmitoyl CoA by the LPCAT activity of Prdx6 (remodeling pathway) to generate DPPC.
